tab2 (ZFIN:ZDB-GENE-040426-933)
GO-CAM causal activity model. Organism: Danio rerio.

Annotated activities:
- tab2 acts causally upstream of or within convergent extension involved in gastrulation [PMID 20493459]
- tab2 acts causally upstream of or within chordate embryonic development [PMID 20493459]